MNXR103979: RE3577

Reaction: diphosphate (MNXM11) + AMP (MNXM728294) + CoA-20-COOH-LTE4 (MNXM736784) = ATP (MNXM3) + CoA (MNXM727276) + 20-COOH-leukotriene E4 (MNXM734697)
Mass and charge balanced.

The same reaction in each source database:
- BiGG RE3577X (RE3577): AMP C10H12N5O7P + Diphosphate + CoA-20-COOH-LTE4 = ATP C10H12N5O13P3 + Coenzyme A + 20-COOH-leukotriene E4
